Pathway figure: OS leads to the overproduction of ROS
Paper: New Perspectives on Postmenopausal Osteoporosis: Mechanisms and Potential Therapeutic Strategies of Sirtuins and Oxidative Stress. Huiying Zhao, et al. Antioxidants (Basel). 2025 May;14(5). PMC12108454, F3
Text mining of the figure suggests these Homo sapiens genes: SIRT1, SIRT3, SOD2, SIRT6, GPX4, ILK, RUNX2

Caption: OS leads to the overproduction of ROS. Excessive ROS will inhibit the Wnt/β-catenin pathway, mitochondrial function and GPX4, and phospholipid peroxidation, leading to OB damage; increased ROS can trigger the NF-κB signaling pathway, affect the OPG-RANKL-RANK signaling pathway, and promote the activity of OC, which will ultimately lead to PMOP. SIRTs and OS exhibit a reciprocal interaction. SIRT1, SIRT3, and SIRT6 can attenuate OS by activating the expression of antioxidant genes and the ERα-FasL axis. The inhibitory effect of SIRTs on OS is weakened when estrogen is deficient, affecting bone metabolic homeostasis. The exacerbation of OS affects the activity of SIRTs by inhibiting NAD+, impairing mitochondrial function, and oxidatively damaging DNA to make the expression of SIRT1, SIRT3, and SIRT6 decrease
